Cnot9 (MGI:MGI:1928902)
GO-CAM causal activity model. Organism: Mus musculus.

Annotated activities:
- Cnot9 acts causally upstream of or within cytokine-mediated signaling pathway [direct assay: PMID 10880228]
- Cnot9 has protein binding; input Cnot6l [physical interaction: PMID 17452450]